SynGO synapse annotation of Prkar2a
Organism: Mus musculus
Type: Gene Ontology causal activity model
Rationale: The authors used synaptosomes derived from vGlut-Venus knockin mice to enrich for glutamatergic presynaptic terminals. Mass spectrometry was performed to detect protein content, which identified PKA RII alpha. Although this method favors the detection of presynaptic proteins, postsynaptic or extrasynaptic localization of RII alpha cannot be excluded with this method.. Experimental description: Our S-synaptosome preparation was adapted from two previously published protocols (Hebb & Whittaker, 1958; Huttner et al, 1983). Briefly, forebrains of one or two mice were homogenized in 4 ml of ice-cold homogenization buffer (0.32 M Sucrose, 4 mM HEPES pH 7.4, 1 μM PMSF, 1 μg/ml Aprotinin, 1 μg/ml Leupeptin) using a 5-ml glass-Teflon homogenizer with 12 gentle strokes.

Annotated activities:
1. activity of Prkar2a [PMID 24413018]
   occurs in: synapse (part of glutamatergic synapse (part of forebrain)) [PMID 24413018]

Gene products: Prkar2a